Packaging Of Telomere Ends

Organism: Homo sapiens
Source: Reactome R-HSA-171306; GO: telomere maintenance (GO:0000723)

Multiple steps, including C-strand resection, telomerase-mediated elongation, and C-strand synthesis are involved in processing and maintaining the telomere. Though this module posits a linear transit for the steps, in humans it is not well understood how these steps are coordinated and what other events may be involved.
Telomeric DNA can form higher order structures. Electron microscopy of telomeric DNA isolated from human cells provided evidence for lariat-type structures termed telomeric loops, or t-loops (Griffith et al., 1999). t-loops are proposed to result from the invasion of the 3' G-rich single strand overhang into the double stranded telomeric TTAGGG repeat tract. The function of the t-loop is presumed to be the masking of the 3' telomeric overhang. Multiple protein factors can bind telomeric DNA and likely contribute to dynamic, higher order structures.
Evidence (PubMed): 10338214

Parent pathway: Telomere Maintenance

Steps in order:

1. Incorporation Of Extended And Processed Telomere End Into Associated Protein Structure
Shelterin complex + Extended And Processed Telomere End + POT1 + Nucleosome (H3.1t) → Extended And Processed Telomere End and Associated DNA Binding and Packaging Protein Complex
Takes place in: nucleoplasm
In addition to telomerase-mediated elongation and C-strand synthesis, other DNA processing steps are likely involved in telomere maintenance. In humans, nucleolytic activity is proposed to be involved in generating the G-rich 3' single strand overhang. In addition, differences in the structure of the overhang at telomeres that have undergone leading vs. lagging strand replication suggest that DNA processing may be different at these telomeres (Chai et al. 2006).
Many proteins associate with telomeric DNA. One complex that binds telomeres is called shelterin. Shelterin is a six-protein complex composed of TRF1 and TRF2, which can bind double-stranded telomeric DNA, POT1, which can bind single-stranded telomeric DNA, and three other factors, RAP1, TIN2, and TPP1 (reviewed in de Lange 2006 "Telomeres"). Human telomeric DNA is also bound by nucleosomes (Makarov et al. 1993; Nikitina and Woodcock 2004). A number of other proteins, including some that play roles in the DNA damage response, can be found at telomeres (Zhu et al. 2000; Verdun et al. 2005).
Studies in yeast and humans indicate that the association of many proteins with telomeres is regulated through the cell cycle (Zhu et al. 2000; Taggart et al. 2002; Fisher et al. 2004; Takata et al. 2004; Takata et al. 2005; Verdun et al. 2005). For instance, TRF1, MRE11, POT1, ATM, and NBS1 display cell cycle regulated chromatin immunoprecipitation of telomeric DNA (Zhu et al. 2000; Verdun et al. 2005), and cytologically observable hTERT and hTERC localize to a subset of telomeres only in S-phase (Jady et al. 2006; Tomlinson et al. 2006). These data indicate that telomeres are dynamically remodeled through the cell cycle.
Where:
  Shelterin complex = complex of TINF2, ACD, TERF1 homodimer, POT1, 2 TERF2IP, TERF2 homodimer
  TERF1 homodimer = complex of 2 TERF1
  TERF2 homodimer = complex of 2 TERF2
  Extended And Processed Telomere End = complex of Shelterin complex, polynucleotide, ligated C-strand Okazaki fragment
  Nucleosome (H3.1t) = complex of 2 HIST1H4 (H4C1), 2 Histone H2B, 2 HIST3H3 (H3-4), 2 Histone H2A
  Histone H2B = any of HIST1H2BK, HIST3H2BB, HIST1H2BA (H2BC1), HIST1H2BC (H2BC4), HIST1H2BD (H2BC5), HIST1H2BL, HIST1H2BN, HIST1H2BM, HIST1H2BB (H2BC3), HIST1H2BH (H2BC9), HIST1H2BO, HIST2H2BE, HIST1H2BJ, H2BFS (H2BC12L)
  Histone H2A = any of Histone H2A-Bbd (H2AB1), HIST1H2AB (H2AC4), HIST1H2AJ, HIST1H2AD (H2AC7), HIST1H2AC (H2AC6), HIST2H2AA3, HIST2H2AC, H2AFJ (H2AJ), H2AFV (H2AZ2), H2AFX (H2AX)
  Extended And Processed Telomere End and Associated DNA Binding and Packaging Protein Complex = complex of Shelterin complex, Extended And Processed Telomere End, POT1, Nucleosome (H3.1t)
Evidence (PubMed): 15249582, 16307919, 15721260, 12169735, 8702494, 16455497, 16319170, 15149600, 15531893, 16166375, 10888888, 16339074
Follows, from another pathway: Disassociation of Processive Complex and Completed Telomere End (in Telomere C-strand (Lagging Strand) Synthesis)
Followed by: step 2
Leads on, in another pathway, to: Telomere shortening during replicative exhaustion (in DNA Damage/Telomere Stress Induced Senescence)

2. Incorporation Of Extended And Processed Telomere End Into Higher Order T-Loop And Associated Protein Structure
Shelterin complex + Extended And Processed Telomere End and Associated DNA Binding and Packaging Protein Complex + POT1 + Nucleosome (H3.1t) → Extended And Processed Telomere End and Associated DNA Binding and Packaging Protein Complex Folded Into Higher Order Structure
Takes place in: nucleoplasm
In addition to telomerase-mediated elongation and C-strand synthesis, other DNA processing steps are likely involved in telomere maintenance. In humans, nucleolytic activity is proposed to be involved in generating the G-rich 3' single strand overhang. In addition, differences in the structure of the overhang at telomeres that have undergone leading vs. lagging strand replication suggest that DNA processing may be different at these telomeres (Chai et al. 2006).
Electron microscopy studies of purified human telomeric DNA have provided evidence for telomeric loops, or t-loops (Griffith et al. 1999). t-loops are proposed to result from invasion of the 3' G-rich single strand overhang into the double stranded portion of the telomeric TTAGGG repeat tract. The strand displaced by invasion forms a structure called a D loop. The function of the t-loop is presumed to be the protection of the 3' telomeric end. In vitro, the double strand telomeric DNA binding protein TRF2 can increase the frequency of t-loop formation. The prevalence of the t-loops in vivo is not known.
Many proteins associate with telomeric DNA. One complex that binds telomeres is called shelterin. Shelterin is a six-protein complex composed of TRF1 and TRF2, which can bind double-stranded telomeric DNA, POT1, which can bind single-stranded telomeric DNA, and three other factors, RAP1, TIN2, and TPP1 (reviewed in de Lange 2006 "Telomeres"). Human telomeric DNA is also bound by nucleosomes (Makarov et al. 1993; Nikitina and Woodcock 2004). A number of other proteins, including some that play roles in the DNA damage response, can be found at telomeres (Zhu et al. 2000; Verdun et al. 2005).
Studies in yeast and humans indicate that the association of many proteins with telomeres is regulated through the cell cycle (Smith et al. 1993; Zhu et al. 2000; Taggart et al. 2002; Fisher et al. 2004; Takata et al. 2004; Takata et al. 2005; Verdun et al. 2005). For instance, TRF1, MRE11, POT1, ATM, and NBS1 display cell cycle regulated chromatin immunoprecipitation of telomeric DNA (Zhu et al. 2000; Verdun et al. 2005), and cytologically observable hTERT and hTERC localize to a subset of telomeres only in S-phase (Jady et al. 2006; Tomlinson et al. 2006). These data indicate that telomeres are dynamically remodeled through the cell cycle.
Where:
  Extended And Processed Telomere End and Associated DNA Binding and Packaging Protein Complex Folded Into Higher Order Structure = complex of 3 Shelterin complex, Extended And Processed Telomere End Folded Into Higher Order Structure, POT1, Nucleosome (H3.1t)
  Extended And Processed Telomere End Folded Into Higher Order Structure = complex of NNNNNNNNNNNTTAGGGTTATTAGGGTTATTAGGGTTA - 3' (in human), ligated C-strand Okazaki fragment
Evidence (PubMed): 15249582, 16307919, 15721260, 12169735, 8702494, 16455497, 16319170, 15149600, 15531893, 10888888, 16339074
Follows, from another pathway: Disassociation of Processive Complex and Completed Telomere End (in Telomere C-strand (Lagging Strand) Synthesis)
Leads on, in another pathway, to: Telomere shortening during replicative exhaustion (in DNA Damage/Telomere Stress Induced Senescence); ATRX:DAXX binds to subtelomeric chromosomal regions (in Inhibition of DNA recombination at telomere)

Participating genes (32): ACD, H2AB1, H2AC14, H2AC18, H2AC20, H2AC4, H2AC6, H2AC7, H2AJ, H2AX, H2AZ2, H2BC1, H2BC11, H2BC12, H2BC12L, H2BC13, H2BC14, H2BC15, H2BC17, H2BC21, H2BC26, H2BC3, H2BC4, H2BC5, H2BC9, H3-4, H4C1, POT1, TERF1, TERF2, TERF2IP, TINF2